Cobalamin regulon
Roseiflexus castenholzii DSM 13941, RegPrecise 3

Biological process: Cobalamin biosynthesis
Effector: Adenosylcobalamin
Regulator family: RF00174
Regulog: Cobalamin - Chloroflexia
Regulator type: RNA regulatory element
Size: 23 genes in 2 operons
Method: comparative genomics reconstruction; positions are relative to the first gene's start codon

Regulated operons:
Operon Rcas_2247-btuF-cbiW-btuC-btuD
  Element: CAAGTGAATACCATC... at -325 (score 64.2)
  Rcas_2247: hypothetical protein
  btuF (Rcas_2248): Vitamin B12 ABC transporter, B12-binding component BtuF
  cbiW (Rcas_2249): ferredoxin-like protein
  btuC (Rcas_2250): Vitamin B12 ABC transporter, permease component BtuC
  btuD (Rcas_2251): Vitamin B12 ABC transporter, ATP-binding component BtuD
Operon btuR-cobN-cobT-cbiO-cbiB-cbiX-wrbA-cbiC-cbiD-cbiET-cbiL-cbiF-cbiGH-cobA-cbiA-cobU-cobD-cbiP
  Element: TCAATCCAACGACCG... at -424 (score 61.3)
  btuR (Rcas_0649): Cob(I)alamin adenosyltransferase (EC 2.5.1.17)
  cobN (Rcas_0648): CobN component of cobalt chelatase involved in B12 biosynthesis
  cobT (Rcas_0647): Nicotinate-nucleotide--dimethylbenzimidazole phosphoribosyltransferase (EC 2.4.2.21)
  cbiO (Rcas_0646): ATPase component CbiO of energizing module of cobalt ECF transporter
  cbiB (Rcas_0645): Adenosylcobinamide-phosphate synthase
  cbiX (Rcas_0644): Sirohydrochlorin cobaltochelatase (EC 4.99.1.3)
  wrbA (Rcas_0643): multimeric flavodoxin WrbA-like protein
  cbiC (Rcas_0642): Cobalt-precorrin-8x methylmutase (EC 5.4.1.2)
  cbiD (Rcas_0641): Cobalt-precorrin-6 synthase, anaerobic
  cbiET (Rcas_0640): Cobalt-precorrin-6y C5-methyltransferase (EC 2.1.1.-) / Cobalt-precorrin-6y C15-methyltransferase [decarboxylating] (EC 2.1.1.-)
  cbiL (Rcas_0639): Cobalt-precorrin-2 C20-methyltransferase (EC 2.1.1.130)
  cbiF (Rcas_0638): Cobalt-precorrin-4 C11-methyltransferase (EC 2.1.1.133)
  cbiGH (Rcas_0637): Cobalamin biosynthesis protein CbiG / Cobalt-precorrin-3b C17-methyltransferase
  cobA (Rcas_0636): Uroporphyrinogen-III methyltransferase (EC 2.1.1.107)
  cbiA (Rcas_0635): Cobyrinic acid A,C-diamide synthase
  cobU (Rcas_0634): Adenosylcobinamide-phosphate guanylyltransferase (EC 2.7.7.62)
  cobD (Rcas_0633): L-threonine 3-O-phosphate decarboxylase (EC 4.1.1.81)
  cbiP (Rcas_0632): Cobyric acid synthase
